Polycomb repressive complex 2.2, EZH2-RBBP4 variant
Organism: Homo sapiens
Complex Portal accession: CPX-2209
Also called: ESC/E(Z) complex; PRC2.2 complex
Assembly: Heterohexamer

Histone-lysine N-methyltransferase which trimethylates Lys-10 (H3K9me3) and Lys-28 on histone H3 (H3K27me3) leading to transcriptional silencing of genes critical for development and stem cell differentiation. Also mediates mono and dimethylation of H3K27. PRC2 is preferably targeted to CpG islands in cells. PRC2.2 preferentially mediates de novo repression of active genes.

Properties: The core of PRC2 is organized into an upper catalytic lobe comprised of EZH1/2, EED, and the C-terminus of SUZ12, and a lower regulatory lobe containing RBBP4/7 and the N-terminus of SUZ12. This core structure is conformationally flexible, AEBP2 acts to stabilize the upper catalytic lobe with respect to the lower regulatory lobe.

Gene Ontology: ESC/E(Z) complex (GO:0035098); histone methyltransferase activity (H3-K27 specific) (GO:0046976); negative regulation of transcription by RNA polymerase II (GO:0000122); nucleus (GO:0005634); heterochromatin formation (GO:0031507)

Components:
- EED (Polycomb protein EED, UniProt O75530), 1 copy
- RBBP4 (Histone-binding protein RBBP4, UniProt Q09028), 1 copy
- SUZ12 (Polycomb protein SUZ12, UniProt Q15022), 1 copy
- EZH2 (Histone-lysine N-methyltransferase EZH2, UniProt Q15910), 1 copy
- AEBP2 (Zinc finger protein AEBP2, UniProt Q6ZN18), 1 copy
- JARID2 (Protein Jumonji, UniProt Q92833), 1 copy

EC: 2.1.1.356
Rhea reactions: RHEA:60292
PDB structures: 5LS6, 5GSA, 5H14, 5H15, 5H17, 5H19, 5H24, 5H25, 5WG6, 6LO2, 6U4Y, 7QJU
Evidence: physical interaction evidence used in manual assertion (ECO:0000353); intact:EBI-20621657
References: PMID 27121947, PMID 29348366, PMID 34680880